a 5'-end CoA-ribonucleoside in mRNA (cpd43148) in ModelSEED biochemistry

Consumed in:
- H2O + a 5'-end CoA-ribonucleoside in mRNA <=> H+ + Dephospho-CoA + a 5'-end phospho-ribonucleoside in mRNA (rxn56329)
- H2O + a 5'-end CoA-ribonucleoside in mRNA <=> 2 H+ + Phosphopantetheine + a 5'-end phospho-adenosine-phospho-ribonucleoside in mRNA (rxn56353)